MNXR202399: reaction in the MetaNetX namespace

Reaction: L-erythro-7,8-dihydrobiopterin (MNXM723641) [side 1] + a dicarboxylate (MNXM735802) [side 2] = L-erythro-7,8-dihydrobiopterin (MNXM723641) [side 2] + a dicarboxylate (MNXM735802) [side 1]
Mass and charge balanced. Transport between compartments.
Compounds:
- L-erythro-7,8-dihydrobiopterin (MNXM723641; chebi:43029), C9H13N5O3, charge 0, SMILES C[C@H](O)[C@H](O)C1=NC2=C(NC1)NC(N)=NC2=O
- a dicarboxylate (MNXM735802; chebi:28965), C2O4*, charge -2, SMILES O=C([O-])[*]C(=O)[O-]

The same reaction in each source database:
- Rhea 76075: L-erythro-7,8-dihydrobiopterin(out) + a dicarboxylate(in) = L-erythro-7,8-dihydrobiopterin(in) + a dicarboxylate(out)
